Organism: Salmonella paratyphi A (strain AKU_12601)

Sub-pathway: D-glycero-alpha-D-manno-heptose 7-phosphate and D-glycero-beta-D-manno-heptose 7-phosphate from sedoheptulose 7-phosphate
Step 1 of 1: Phosphoheptose isomerase, gene gmhA (SSPA2283), UniProt B5BDQ9, EC 5.3.1.28
  2 D-sedoheptulose 7-phosphate = D-glycero-alpha-D-manno-heptose 7-phosphate + D-glycero-beta-D-manno-heptose 7-phosphate [RHEA:27489]
  Cofactors: Zn(2+)
  Location: Cytoplasm
  Evidence for the pathway: by sequence model

Pathway: D-glycero-D-manno-heptose 7-phosphate biosynthesis (carbohydrate biosynthesis) in Salmonella paratyphi A (strain AKU_12601).
